Reaction: 6-Methyltetrahydropterin + O2 + L-tyrosine = 4-Hydroxy-6-methyltetrahydropterin + L-dopa
Not balanced or not checked.

The same reaction in each source database:
- SABIO-RK: L-Tyrosine + O2 + 6-Methyltetrahydropterin = L-Dopa + 4-Hydroxy-6-methyltetrahydropterin

Names: tyrosine 3-monooxygenase
EC numbers: 1.14.16.2 (tyrosine 3-monooxygenase)
Source identifiers: SABIO-RK 7802
MetaNetX MNXR133485
